Compound: Mas17
KEGG compound C15946

[Properties]
  Sequence: Ile Asn Leu Lys Ala Lys Ala Ala Leu Ala Lys Lys Leu Leu-NH2
  Type: Peptide

[Cross-references]
  PubChem: 47205262
  ChEBI: 80199
  NIKKAJI: J2.799.545D
